L-valine biosynthesis in Bacillus anthracis

Class: Amino-acid biosynthesis

Sub-pathway: L-valine from pyruvate
Step 2 of 4: Ketol-acid reductoisomerase (NADP(+)) 1, gene ilvC1 (BA_1419), UniProt Q81T69, EC 1.1.1.86
  (2R)-2,3-dihydroxy-3-methylbutanoate + NADP(+) = (2S)-2-acetolactate + NADPH + H(+) [RHEA:22068]
  (2R,3R)-2,3-dihydroxy-3-methylpentanoate + NADP(+) = (S)-2-ethyl-2-hydroxy-3-oxobutanoate + NADPH + H(+) [RHEA:13493]
  Cofactors: Mg(2+)
  Function: Involved in the biosynthesis of branched-chain amino acids (BCAA). Catalyzes an alkyl-migration followed by a ketol-acid reduction of (S)-2-acetolactate (S2AL) to yield (R)-2,3-dihydroxy-isovalerate. In the isomerase reaction, S2AL is rearranged via a Mg-dependent methyl migration to produce 3-hydroxy-3-methyl-2-ketobutyrate (HMKB). In the reductase reaction, this 2-ketoacid undergoes a metal-dependent reduction by NADPH to yield (R)-2,3-dihydroxy-isovalerate.
  Evidence for the pathway: by sequence model
Step 2 of 4: Ketol-acid reductoisomerase (NADP(+)) 2, gene ilvC2 (BA_1852), UniProt Q81S27, EC 1.1.1.86
  (2R)-2,3-dihydroxy-3-methylbutanoate + NADP(+) = (2S)-2-acetolactate + NADPH + H(+) [RHEA:22068]
  (2R,3R)-2,3-dihydroxy-3-methylpentanoate + NADP(+) = (S)-2-ethyl-2-hydroxy-3-oxobutanoate + NADPH + H(+) [RHEA:13493]
  Cofactors: Mg(2+)
  Function: Involved in the biosynthesis of branched-chain amino acids (BCAA). Catalyzes an alkyl-migration followed by a ketol-acid reduction of (S)-2-acetolactate (S2AL) to yield (R)-2,3-dihydroxy-isovalerate. In the isomerase reaction, S2AL is rearranged via a Mg-dependent methyl migration to produce 3-hydroxy-3-methyl-2-ketobutyrate (HMKB). In the reductase reaction, this 2-ketoacid undergoes a metal-dependent reduction by NADPH to yield (R)-2,3-dihydroxy-isovalerate.
  Evidence for the pathway: by sequence model
Step 3 of 4: Dihydroxy-acid dehydratase, gene ilvD (BA_1853), UniProt Q81S26, EC 4.2.1.9
  (2R)-2,3-dihydroxy-3-methylbutanoate => 3-methyl-2-oxobutanoate + H2O [RHEA:24809]
  (2R,3R)-2,3-dihydroxy-3-methylpentanoate => (S)-3-methyl-2-oxopentanoate + H2O [RHEA:27694]
  Cofactors: [2Fe-2S] cluster, Mg(2+)
  Function: Functions in the biosynthesis of branched-chain amino acids. Catalyzes the dehydration of (2R,3R)-2,3-dihydroxy-3-methylpentanoate (2,3-dihydroxy-3-methylvalerate) into 2-oxo-3-methylpentanoate (2-oxo-3-methylvalerate) and of (2R)-2,3-dihydroxy-3-methylbutanoate (2,3-dihydroxyisovalerate) into 2-oxo-3-methylbutanoate (2-oxoisovalerate), the penultimate precursor to L-isoleucine and L-valine, respectively.
  Evidence for the pathway: by sequence model
